Organism: Plasmodium falciparum 3D7
Source: Malaria Parasite Metabolic Pathways (MPMP)

Proteins in the map:
- 14-3-3: PF3D7_0818200 (14-3-3 protein); PF3D7_1362100 (14-3-3 protein); PF3D7_1422900 (14-3-3 protein, putative)
- Bromodomain: PF3D7_0110500 (bromodomain protein 3, putative; bdp3); PF3D7_1033700 (bromodomain protein 2); PF3D7_1212900 (bromodomain protein 2, putative); PF3D7_1234100 (bromodomain protein 5); PF3D7_1475600 (bromodomain protein 4, putative, bdp4)
- Chromodomain (EC 3.6.4.12): PF3D7_1023900 (SNF2 helicase, putative chromodomain-helicase-DNA-binding protein 1 homolog, putative)
- Chromodomain: PF3D7_1140700 (chromo domain-containing protein, putative); PF3D7_1220900 (heterochromatin protein 1)
- Eaf6: PF3D7_0918400 (conserved Plasmodium protein, unknown function)
- H3: PF3D7_0610400 (histone H3)
- H4: PF3D7_1105000 (histone H4)
- Nto1: PF3D7_0310200 (phd finger protein, putative)
- PhD finger: PF3D7_0310200 (phd finger protein, putative); PF3D7_1433400 (phd finger protein phd2, putative)
- Sas3 (EC 2.3.1.48): PF3D7_1118600 (histone acetyltransferase)
- SET1 (EC 2.1.1.43): PF3D7_0629700 (SET domain protein, putative)
- Taf30: PF3D7_1332200 (conserved Plasmodium protein, unknown function)
- Tudor domain (EC 3.1.31.1): PF3D7_1136300 (tudor staphylococcal nuclease)
- Yng1: PF3D7_0520700 (CDC73 domain-containing protein, putative)

The pathway described above is: Domains binding modified histones

Category: Genetic Information Processing > Histones and their modifications
